RHEA:33683: octadecanoyl-CoA + L-serine + H(+) = 3-oxoeicosasphinganine + CO2 + CoA

Left side:
- octadecanoyl-CoA [stearoyl-CoA(4−)]: CHEBI:57394; formula C39H66N7O17P3S, charge -4; SMILES CCCCCCCCCCCCCCCCCC(=O)SCCNC(=O)CCNC(=O)[C@H](O)C(C)(C)COP(=O)([O-])OP(=O)([O-])OC[C@H]1O[C@@H](n2cnc3c(N)ncnc32)[C@H](O)[C@@H]1OP(=O)([O-])[O-]
- L-serine [L-serine zwitterion]: CHEBI:33384; formula C3H7NO3, charge 0; SMILES [NH3+][C@@H](CO)C(=O)[O-]
- H(+) [hydron]: CHEBI:15378; formula H, charge 1; SMILES [H+]
Right side:
- 3-oxoeicosasphinganine [C20 3-dehydrosphinganine(1+)]: CHEBI:65073; formula C20H42NO2, charge 1; SMILES CCCCCCCCCCCCCCCCCC(=O)[C@@H]([NH3+])CO
- CO2 [carbon dioxide]: CHEBI:16526; formula CO2, charge 0; SMILES O=C=O
- CoA [coenzyme A(4−)]: CHEBI:57287; formula C21H32N7O16P3S, charge -4; SMILES CC(C)(COP(=O)([O-])OP(=O)([O-])OC[C@H]1O[C@@H](n2cnc3c(N)ncnc32)[C@H](O)[C@@H]1OP(=O)([O-])[O-])[C@@H](O)C(=O)NCCC(=O)NCCS
Reaction SMILES (left to right): CCCCCCCCCCCCCCCCCC(=O)SCCNC(=O)CCNC(=O)[C@H](O)C(C)(C)COP(=O)([O-])OP(=O)([O-])OC[C@H]1O[C@@H](N2C=NC3=C2N=CN=C3N)[C@H](O)[C@@H]1OP(=O)([O-])[O-].[NH3+][C@@H](CO)C(=O)[O-].[H+]>>CCCCCCCCCCCCCCCCCC(=O)[C@@H]([NH3+])CO.O=C=O.CC(C)(COP(=O)([O-])OP(=O)([O-])OC[C@H]1O[C@@H](N2C=NC3=C2N=CN=C3N)[C@H](O)[C@@H]1OP(=O)([O-])[O-])[C@@H](O)C(=O)NCCC(=O)NCCS
Status: approved, chemically balanced.

Enzymes curated in Swiss-Prot (13 proteins, 7 organisms):
- Homo sapiens (Human): SPTLC1, Serine palmitoyltransferase 1 (O15269; physiological direction left-to-right; experimental; PMID:19416851); SPTLC2, Serine palmitoyltransferase 2 (O15270; physiological direction left-to-right; experimental; PMID:19416851); SPTLC3, Serine palmitoyltransferase 3 (Q9NUV7; physiological direction left-to-right; experimental; PMID:19416851)
- Bos taurus (Bovine): SPTLC1, Serine palmitoyltransferase 1 (Q3MHG1; physiological direction left-to-right; by similarity)
- Cricetulus griseus (Chinese hamster) (Cricetulus barabensis griseus): SPTLC2, Serine palmitoyltransferase 2 (O54694; physiological direction left-to-right; by similarity); SPTLC1, Serine palmitoyltransferase 1 (O54695; physiological direction left-to-right; by similarity)
- Macaca fascicularis (Crab-eating macaque) (Cynomolgus monkey): SPTLC1, Serine palmitoyltransferase 1 (Q60HD1; physiological direction left-to-right; by similarity)
- Mus musculus (Mouse): Sptlc1, Serine palmitoyltransferase 1 (O35704; physiological direction left-to-right; by similarity); Sptlc2, Serine palmitoyltransferase 2 (P97363; by similarity); Sptlc3, Serine palmitoyltransferase 3 (Q8BG54; physiological direction left-to-right; by similarity)
- Pongo abelii (Sumatran orangutan) (Pongo pygmaeus abelii): SPTLC1, Serine palmitoyltransferase 1 (Q5R9T5; physiological direction left-to-right; by similarity)
- Rattus norvegicus (Rat): Sptlc1, Serine palmitoyltransferase 1 (D4A2H2; physiological direction left-to-right; by similarity); Sptlc2, Serine palmitoyltransferase 2 (Q3B7D2; physiological direction left-to-right; by similarity)

Literature: PMID:19416851, PMID:34969973
